Cholesterol biosynthesis in Bos taurus (Bovine)

Class: Steroid biosynthesis

Member: 7-dehydrocholesterol reductase, gene DHCR7, UniProt Q5E9J5, EC 1.3.1.21
  7-dehydrocholesterol + NADPH + H(+) => cholesterol + NADP(+) [RHEA:23984]
  7-dehydrodesmosterol + NADPH + H(+) => desmosterol + NADP(+) [RHEA:46740]
  Location: Endoplasmic reticulum membrane; Multi-pass membrane protein
  Evidence for the pathway: by similarity
Member: Diphosphomevalonate decarboxylase, gene MVD, UniProt Q0P570, EC 4.1.1.33
  (R)-5-diphosphomevalonate + ATP = isopentenyl diphosphate + ADP + CO2 + phosphate [RHEA:23732]
  Location: Cytoplasm
  Evidence for the pathway: curator inference
Member: Delta(14)-sterol reductase TM7SF2, gene TM7SF2, UniProt Q8WMV1, EC 1.3.1.70
  4,4-dimethyl-5alpha-cholesta-8,24-dien-3beta-ol + NADP(+) = 4,4-dimethyl-5alpha-cholesta-8,14,24-trien-3beta-ol + NADPH + H(+) [RHEA:18561] PMID:11784322
  5alpha-cholest-8,14-dien-3beta-ol + NADPH + H(+) = 5alpha-cholest-8-en-3beta-ol + NADP(+) [RHEA:46456] PMID:11784322, PMID:16784888
  4,4-dimethyl-8,14-cholestadien-3beta-ol + NADPH + H(+) = 4,4-dimethyl-5alpha-cholest-8-en-3beta-ol + NADP(+) [RHEA:46812] PMID:11784322
  Location: Microsome membrane; Multi-pass membrane protein. Endoplasmic reticulum membrane; Multi-pass membrane protein
  Function: Catalyzes the reduction of the C14-unsaturated bond of lanosterol, as part of the metabolic pathway leading to cholesterol biosynthesis.
